Toll-like receptor signaling in cell proliferation and survival
Toll-like receptor signaling in cell proliferation and survival. Xinyan Li, et al. Cytokine. ;49(1):1-9. PMC2808458, F2

PI3K physically interacts with multiple TLRs as well as MyD88. Activated PI3K regulates TLR signaling in both positive and negative ways. Inactivation of GSK3 by PI3K-Akt enhances the transcription of IL10 by allowing CREB DNA binding as well as CREB-CBP association. IL-12 transcription is inhibited due to decreased association of NF-kB with CBP. PI3K-Akt also phosphorylates mTOR which leads to the phosphorylation and activation of IRF-7 as well as enhanced production of type I IFNs. PI3K-Akt pathway is also involved in cell proliferation or survival induced by multiple TLR ligands through degradation of the cell cycle inhibitor p27.

Possible Homo sapiens genes, matched automatically to the figure's text: MYD88, MTOR, IRF7, IL10
